Organism: Mus musculus

Receptors in cell-cell communication lists:
Dcc (Netrin receptor DCC): listed by LIANA mouse consensus
NONE: listed by Yuzwa 2016

Ligand: Igfbpl1
Protein name: Insulin-like growth factor-binding protein-like 1